Pathway figure: Citrus unshiu Peel Attenuates Dextran Sulfate Sodium-Induced Ulcerative Colitis in Mice due to Modulation of the PI3K/Akt Signaling Pathway and MAPK and NFKB
Paper: Citrus unshiu Peel Attenuates Dextran Sulfate Sodium-Induced Ulcerative Colitis in Mice due to Modulation of the PI3K/Akt Signaling Pathway and MAPK and NF-κB. Se Hui Lee, et al. Evid Based Complement Alternat Med. 2022;2022:4041402. PMC9129974, F9

Caption: Possible mechanism of Citrus unshiu peel in DSS-induced ulcerative colitis. DSS: dextran sulfate sodium; UC: ulcerative colitis; CUP: Citrus unshiu peel.
